A KEGG ortholog group

## Reactions catalysed
  Dimethylallyl diphosphate + Isopentenyl diphosphate <=> Diphosphate + Geranyl diphosphate (R01658)
  Geranyl diphosphate + Isopentenyl diphosphate <=> Diphosphate + trans,trans-Farnesyl diphosphate (R02003)

## Pathways
  Terpenoid backbone biosynthesis (map00900)
  Metabolic pathways (map01100)
  Biosynthesis of secondary metabolites (map01110)

## Modules
  C10-C20 isoprenoid biosynthesis, bacteria (M00364)

## Functional classification
  KEGG Orthology (KO) > Brite Hierarchies > Protein families: metabolism > Prenyltransferases
  Enzymes > 2. Transferases > 2.5  Transferring alkyl or aryl groups, other than methyl groups > 2.5.1  Transferring alkyl or aryl groups, other than methyl groups (only sub-subclass identified to date) > 2.5.1.1  dimethylallyltranstransferase
  Enzymes > 2. Transferases > 2.5  Transferring alkyl or aryl groups, other than methyl groups > 2.5.1  Transferring alkyl or aryl groups, other than methyl groups (only sub-subclass identified to date) > 2.5.1.10  (2E,6E)-farnesyl diphosphate synthase
  Prenyltransferases > Terpene biosynthesis > Prenyl diphosphate synthase

The ortholog described above: farnesyl diphosphate synthase
KEGG ortholog K00795
Symbol: ispA
EC: 2.5.1.1, 2.5.1.10

## Genes in model organisms
  Escherichia coli K-12 MG1655: ispA

## Cross-references
  COG: COG0142
  GO: 0004161 0004337

## References
  Vandermoten S et al. New insights into short-chain prenyltransferases: structural features, evolutionary history and potential for selective inhibition. Cell Mol Life Sci 66:3685-95 (2009) doi:10.1007/s00018-009-0100-9
  Fujisaki S et al. Cloning and nucleotide sequence of the ispA gene responsible for farnesyl diphosphate synthase activity in Escherichia coli. J Biochem 108:995-1000 (1990) PMID:2089044
